Schematic representation showing the proposed mechanism
Synbindin in Extracellular Signal-Regulated Protein Kinase Spatial Regulation and Gastric Cancer Aggressiveness. Xuan Kong, et al. J Natl Cancer Inst. 2013 Nov 20;105(22):1738-1749. PMC4042874, F7

Schematic representation showing the proposed mechanism. The Golgi apparatus has been found as an important compartment for the Ras-Raf-Mek-ERK pathway. The association of Ras to Golgi has been shown to involve depalmitoylation, IP3, and calcium. The GRP1 protein anchors both Ras and Raf on the Golgi apparatus, which leads to the activation of Raf kinase. The Sef protein is another MAPK scaffold molecule on the Golgi, which binds to active MEK/ERK complexes and allows signaling to cytosolic targets such as RSK but not nuclear substrates such as Elk-1. We found that synbindin binds to ERK2 on the Golgi and promotes the phosphorylation of ERK2. This leads to the activation of ERK targets in both cell nucleus and cytosol. Synbindin also regulates cell cycle/apoptosis-related genes and affects cell proliferation, survival, and migration. The inflammatory inducer NF-κB directly transactivates synbindin, which explains the effect of NF-κB on cell transformation under inflammatory conditions.
